Pathway figure: Alterations in adhesion-mediated signaling and cytoskeleton remodeling in metastatic cancer
Paper: Systems biology approach to identification of biomarkers for metastatic progression in cancer. Andrey A Ptitsyn, et al. BMC Bioinformatics. 2008;9(Suppl 9):S8-S8. PMC2537559, Figure 5
Candidate Homo sapiens genes, from OCR of the figure and alias matching: PLAU, PLAT, VEGFA, PLAUR, XIAP, PTEN, ILK, DOCK1, VAV1, TRIO, CRB2, RHOA, HRAS, EIF4E, EIF4H, SMAD3

Caption: Alterations in adhesion-mediated signaling and cytoskeleton remodeling in metastatic cancer. Relative change and direction of change in transcript abundance of differentially expressed are marked with color flags. Red color designates higher and blue color designates lower transcript abundance compared to average between primary tumor (1) and metastatic samples (2). The legend for GeneGo pathway maps is given in Supplemental Figure 6 (Additional File ).
